Reaction: GTP + Thymidine <-> dTMP + GDP (SABIO-RK)

Epstein-Barr virus: thymidine kinase (EC 2.7.1.21).
  GTP + Thymidine => GDP + dTMP; rate law Michaelis-Menten; recombinant; pH 7.5, 37 °C; kcat/Km(GTP) 525 M^-1 s^-1, kcat 0.02127 ± 0.00955 s^-1, concentration(GTP) 1e-06 to 0.0005 M, concentration(Thymidine) 2.35e-06 M, Km(GTP) 4.05e-05 ± 2.34e-06 M